Kinetic measurements of one enzymatic reaction
Bacillus cereus: beta-amylase (EC 3.2.1.2).
  forward direction; recombinant; pH 7, 25 °C; kcat/Km(Maltoheptaose) 1.2e+06 M^-1 s^-1, Km(Maltoheptaose) 0.0009 M, kcat 1080 s^-1
Also curated for: Bacillus cereus EC 3.2.1.2 beta-amylase (PMID 8987540).

Reaction: H2O + Maltoheptaose <-> beta-Maltose + Maltopentaose (SABIO-RK)
MetaNetX Reaction: MNXR132340